Bordbar2011_TissueSpecific-Myocyte_MetablicNetwork (BioModels MODEL1111070002): Carnitine Shuttle
Organism: Homo sapiens
32 reactions and 9 genes.

reaction | equation | compartment | EC | gene rule | PMID
carnitine octadecanoyltransferase (C18:0Crn), mitochondria | CoA + Stearoylcarnitine (C18:0Crn) <-> L-Carnitine + Stearyl-CoA (n-C18:0CoA) | mitochondrion | - | NM_000098.1 | -
carnitine docosahexaenoyltransferase (C22:6Crn, n3), mitochondrial | L-Carnitine + docosahexaenoyl-CoA (C22:6CoA, n-3) <-> CoA + docosahexaenoyl carnitine (C22:6Crn, n-3) | mitochondrion | - | NM_000098.1 | -
carnitine docosapentaenoyltransferase (C22:5Crn, n3), mitochondrial | L-Carnitine + docosapentaenoyl-CoA (C22:5CoA, n-3) <-> CoA + docosapentaenoyl carnitine (C22:5Crn, n-3) | mitochondrion | - | NM_000098.1 | -
carnitine eicosatetraenoyltransferase (C20:5Crn, n3), mitochondrial | L-Carnitine + eicosapentaenoyl-CoA (C20:5CoA, n-3) <-> CoA + eicosapentaenoyl carnitine (C20:5Crn, n-3) | mitochondrion | - | NM_000098.1 | -
carnitine eicosatetraenoyltransferase (C20:4Crn, n6), mitochondrial | L-Carnitine + eicosatetraenoyl-CoA (C20:4CoA, n-6) <-> CoA + eicosatetraenoyl carnitine (C20:4Crn, n-6) | mitochondrion | - | NM_000098.1 | -
carnitine eicosatrienoyltransferase (C20:3Crn, n6), mitochondrial | L-Carnitine + eicosatrienoyl-CoA (C20:3CoA, n-6) <-> CoA + eicosatrienoyl carnitine (C20:3Crn, n-6) | mitochondrion | - | NM_000098.1 | -
carnitine hexadecenoyltransferase (C16:1Crn, n7), mitochondrial | L-Carnitine + hexadecenoyl-CoA (C16:1CoA, n-7) <-> CoA + hexadecenoyl carnitine (C16:1Crn, n-7) | mitochondrion | - | NM_000098.1 | -
carnitine pentadecanoyltransferase (C17:0CoA), mitochondrial | L-Carnitine + heptadecanoyl CoA (C17:0CoA) <-> CoA + heptadecanoyl carnitine (C17:0Crn) | mitochondrion | - | NM_000098.1 | -
carnitine octadecenoyltransferase (C18:1Crn, n9), mitochondrial | L-Carnitine + octadecenoyl-CoA (C18:1CoA, n-9) <-> CoA + octadecenoyl carnitine (C18:1Crn, n9) | mitochondrion | - | NM_000098.1 | -
carnitine octadecadienoyltransferase (C18:2Crn, n6), mitochondrial | L-Carnitine + octadecadienoyl-CoA (C18:2CoA, n-6) <-> CoA + octadecadienoyl carnitine (C18:2Crn, n-6) | mitochondrion | - | NM_000098.1 | -
carnitine octadecatrienoyltransferase (C18:3Crn, n3), mitochondrial | L-Carnitine + octadecatrienoyl-CoA (C18:3CoA, n-3) <-> CoA + octadecatrienoyl carnitine (C18:3Crn, n3) | mitochondrion | - | NM_000098.1 | -
carnitine pentadecanoyltransferase (C15:0Crn), mitochondria | CoA + pentadecanoylcarnitine (C15:0Crn) <-> L-Carnitine + pentadecanoyl-CoA (C15:0CoA) | mitochondrion | - | NM_000098.1 | -
carnitine propionyltransferase | propionyl-carnitine [cytoplasm] + L-Carnitine [mitochondrion] <-> L-Carnitine [cytoplasm] + propionyl-carnitine [mitochondrion] | several | - | - | -
carnitine docosahexaenoyltransferase (C22:6Crn, n3) | L-Carnitine + docosahexaenoyl-CoA (C22:6CoA, n-3) <-> CoA + docosahexaenoyl carnitine (C22:6Crn, n-3) | cytoplasm | - | NM_152246.1 or NM_001876.2 or NM_152359.1 or NM_152247.1 or NM_001031847.1 or NM_004377.2 or NM_152245.1 | -
carnitine docosapentaenoyltransferase (C22:5Crn, n3) | L-Carnitine + docosapentaenoyl-CoA (C22:5CoA, n-3) <-> CoA + docosapentaenoyl carnitine (C22:5Crn, n-3) | cytoplasm | - | NM_004377.2 or NM_152245.1 or NM_001031847.1 or NM_001876.2 or NM_152246.1 or NM_152247.1 or NM_152359.1 | -
carnitine eicosatetraenoyltransferase (C20:5Crn, n3) | L-Carnitine + eicosapentaenoyl-CoA (C20:5CoA, n-3) <-> CoA + eicosapentaenoyl carnitine (C20:5Crn, n-3) | cytoplasm | - | NM_152359.1 or NM_152246.1 or NM_152245.1 or NM_001876.2 or NM_001031847.1 or NM_152247.1 or NM_004377.2 | -
carnitine eicosatetraenoyltransferase (C20:4Crn, n6) | L-Carnitine + eicosatetraenoyl-CoA (C20:4CoA, n-6) <-> CoA + eicosatetraenoyl carnitine (C20:4Crn, n-6) | cytoplasm | - | NM_001876.2 or NM_152246.1 or NM_001031847.1 or NM_152247.1 or NM_004377.2 or NM_152359.1 or NM_152245.1 | -
carnitine eicosatrienoyltransferase (C20:3Crn, n6) | L-Carnitine + eicosatrienoyl-CoA (C20:3CoA, n-6) <-> CoA + eicosatrienoyl carnitine (C20:3Crn, n-6) | cytoplasm | - | NM_152246.1 or NM_001031847.1 or NM_152245.1 or NM_001876.2 or NM_004377.2 or NM_152359.1 or NM_152247.1 | -
carnitine hexadecenoyltransferase (C16:1Crn, n7) | L-Carnitine + hexadecenoyl-CoA (C16:1CoA, n-7) <-> CoA + hexadecenoyl carnitine (C16:1Crn, n-7) | cytoplasm | - | NM_152245.1 or NM_001876.2 or NM_152359.1 or NM_004377.2 or NM_001031847.1 or NM_152247.1 or NM_152246.1 | -
carnitine pentadecanoyltransferase (C17:0Crn) | L-Carnitine + heptadecanoyl CoA (C17:0CoA) <-> CoA + heptadecanoyl carnitine (C17:0Crn) | cytoplasm | - | NM_152247.1 or NM_152359.1 or NM_001876.2 or NM_152246.1 or NM_152245.1 or NM_004377.2 or NM_001031847.1 | -
carnitine octadecenoyltransferase (C18:1Crn, n9) | L-Carnitine + octadecenoyl-CoA (C18:1CoA, n-9) <-> CoA + octadecenoyl carnitine (C18:1Crn, n9) | cytoplasm | - | NM_001876.2 or NM_152246.1 or NM_152245.1 or NM_152247.1 or NM_001031847.1 or NM_004377.2 or NM_152359.1 | -
carnitine octadecadienoyltransferase (C18:2Crn, n6) | L-Carnitine + octadecadienoyl-CoA (C18:2CoA, n-6) <-> CoA + octadecadienoyl carnitine (C18:2Crn, n-6) | cytoplasm | - | NM_152245.1 or NM_001031847.1 or NM_152247.1 or NM_004377.2 or NM_152359.1 or NM_152246.1 or NM_001876.2 | -
carnitine octadecatrienoyltransferase (C18:3Crn, n3) | L-Carnitine + octadecatrienoyl-CoA (C18:3CoA, n-3) <-> CoA + octadecatrienoyl carnitine (C18:3Crn, n3) | cytoplasm | - | NM_152359.1 or NM_152246.1 or NM_004377.2 or NM_152245.1 or NM_001876.2 or NM_152247.1 or NM_001031847.1 | -
carnitine octadecanoyltransferase (C18:0Crn) | L-Carnitine + Stearyl-CoA (n-C18:0CoA) <-> CoA + Stearoylcarnitine (C18:0Crn) | cytoplasm | - | NM_001876.2 or NM_152245.1 or NM_004377.2 or NM_001031847.1 or NM_152246.1 or NM_152359.1 or NM_152247.1 | -
carnitine pentadecanoyltransferase (C15:0Crn) | L-Carnitine + pentadecanoyl-CoA (C15:0CoA) <-> CoA + pentadecanoylcarnitine (C15:0Crn) | cytoplasm | - | NM_001031847.1 or NM_152359.1 or NM_152246.1 or NM_152245.1 or NM_004377.2 or NM_152247.1 or NM_001876.2 | -
carnitine propionyltransferase | L-Carnitine + Propanoyl-CoA (C3:0CoA) <-> CoA + propionyl-carnitine | cytoplasm | - | - | -
carnitine O-palmitoyltransferase (C16:0Crn) | L-Carnitine + Palmitoyl-CoA (n-C16:0CoA) <-> CoA + L-Palmitoylcarnitine (C16:0Crn) | cytoplasm | - | NM_001031847.1 or NM_152245.1 or NM_152359.1 or NM_152247.1 or NM_001876.2 or NM_004377.2 or NM_152246.1 | -
carnitine tetradecanoyltransferase (C14:0Crn) | L-Carnitine + Tetradecanoyl-CoA (n-C14:0CoA) <-> CoA + tetradecanoylcarnitine (C14:0Crn) | cytoplasm | - | NM_152246.1 or NM_152245.1 or NM_152247.1 or NM_004377.2 or NM_001876.2 or NM_152359.1 or NM_001031847.1 | -
carnitine O-acetyltransferase | Acetyl-CoA + L-Carnitine <-> O-Acetylcarnitine + CoA | cytoplasm | 2.3.1.7 | - | -
carnitine palmitoyltransferase (C16:0Crn), mitochondrial | CoA + L-Palmitoylcarnitine (C16:0Crn) <-> L-Carnitine + Palmitoyl-CoA (n-C16:0CoA) | mitochondrion | - | NM_000098.1 | -
carnitine tetradecanoyltransferase (C14:0Crn, mitochondria | CoA + tetradecanoylcarnitine (C14:0Crn) <-> L-Carnitine + Tetradecanoyl-CoA (n-C14:0CoA) | mitochondrion | - | NM_000098.1 | -
carnitine O-aceyltransferase, mitochondrial | O-Acetylcarnitine + CoA <-> Acetyl-CoA + L-Carnitine | mitochondrion | 2.3.1.7 | NM_000755.2 | -